Regulon: NrtR regulon
Organism: Mycobacterium sp. JLS
Source: RegPrecise 3
Regulator type: Transcription factor
Regulation mode: repressor
Size: 4 genes in 2 operons
Method: comparative genomics reconstruction; positions are relative to the first gene's start codon
Biological process: NAD biosynthesis
Effector: Adenosine diphosphate ribose
Regulator family: NrtR
Regulator locus tag: Mjls_3086
Regulog: NrtR - Mycobacteriaceae

Regulated operons:
- nadA-nadB-nadC. Site: GTTTTCGATTGTAAGTCGAAAAC at -46 (score 7.5). Genes: nadA (Mjls_3085): Quinolinate synthetase (EC 4.1.99.-); nadB (Mjls_3084): L-aspartate oxidase (EC 1.4.3.16); nadC (Mjls_3083): Quinolinate phosphoribosyltransferase [decarboxylating] (EC 2.4.2.19).
- nrtR. Site: GTTTTCGACTTACAATCGAAAAC at -23 (score 7.5). Genes: nrtR (Mjls_3086): Nudix-related transcriptional regulator NrtR.
